di-trans,poly-cis-Hexaprenyl diphosphate
KEGG compound C17434
Also called: ditrans,tricis-Hexaprenyl diphosphate

Properties:
Formula: C30H52O7P2
Exact mass: 586.3188
Mol weight: 586.68

Reactions:
di-trans,poly-cis-Pentaprenyl diphosphate + Isopentenyl diphosphate <=> di-trans,poly-cis-Hexaprenyl diphosphate + Diphosphate (R08749, EC 2.5.1.-)
di-trans,poly-cis-Hexaprenyl diphosphate + Isopentenyl diphosphate <=> di-trans,poly-cis-Heptaprenyl diphosphate + Diphosphate (R08750, EC 2.5.1.-)

Cross-references:
PubChem: 96023784
